Left side:
- lovastatin: CHEBI:40303; formula C24H36O5, charge 0; SMILES CC[C@H](C)C(=O)O[C@H]1C[C@@H](C)C=C2C=C[C@H](C)[C@H](CC[C@@H]3C[C@@H](O)CC(=O)O3)[C@H]21
- H2O [water]: CHEBI:15377; formula H2O, charge 0; SMILES O
Right side:
- monacolin J: CHEBI:79034; formula C19H28O4, charge 0; SMILES C[C@H]1C=C2C=C[C@H](C)[C@H](CC[C@@H]3C[C@@H](O)CC(=O)O3)[C@H]2[C@@H](O)C1
- (S)-2-methylbutanoate: CHEBI:145932; formula C5H9O2, charge -1; SMILES CC[C@H](C)C(=O)[O-]
- H(+) [hydron]: CHEBI:15378; formula H, charge 1; SMILES [H+]
Reaction SMILES (left to right): [H][C@@]12C(=C[C@H](C)C[C@@H]1OC(=O)[C@@H](C)CC)/C=C\[C@H](C)[C@@H]2CC[C@@H]1C[C@@H](O)CC(=O)O1.[H]O[H]>>[H][C@@]12C(=C[C@H](C)C[C@@H]1O)/C=C\[C@H](C)[C@@H]2CC[C@@H]1C[C@@H](O)CC(=O)O1.CC[C@H](C)C(=O)[O-].[H+]
Status: approved, chemically balanced.

Enzymes curated in Swiss-Prot (1 proteins, 1 organisms):
- Penicillium rubens (strain ATCC 28089 / DSM 1075 / NRRL 1951 / Wisconsin 54-1255) (Penicillium chrysogenum): PcEST, Lovastatin esterase (B6H6L7; physiological direction left-to-right; experimental; PMID:28619444)

Literature: PMID:31839596, PMID:28619444

These participants make up RHEA:62748: lovastatin + H2O = monacolin J + (S)-2-methylbutanoate + H(+)
